ARF4: pathway-derived functional interactions
Reactome functional interaction network. Organism: Homo sapiens.

- ARF4 acts on [activation] PLD2.
- ARF4 acts on [catalysis] HTT.
- ARF4 is acted on by [activation] EGF, EGFR.
- ARF4 is acted on by [catalysis, same complex, shared input] GBF1.
- ARF4 is acted on by [expression control] ELK4, GATA1, NRF1.
- ARF4 is functionally linked, without direction, to [same complex, shared input] ANK1, ANK2, ANK3, ARCN1, ARFGAP1, ARFGAP2, ARFGAP3, ASAP1, BET1, CD55, CD59, COPA, COPB1, COPB2, COPE, COPG1, COPG2, COPZ1, COPZ2, FOLR1, INS, KDELR1, KDELR2, KDELR3, PKD1, RAB11A, RAB11FIP3, RAB1B, RHO, SEC22B, SPTA1, SPTAN1, SPTB, SPTBN1, SPTBN2, SPTBN4, SPTBN5, SURF4, TMED10, TMED2, TMED3, TMED7, TMED9, USO1, YKT6.
- ARF4 is functionally linked, without direction, to [same complex] ARFIP2.